Pathway figure: Mitochondria and their functions
Paper: Cell-Free DNA and Mitochondria in Parkinson’s Disease. Małgorzata Wojtkowska, et al. Int J Mol Sci. 2025 Dec;26(23). PMC12692639, F2

Caption: Overview of mitochondria and their functions. Mitochondria consist of four compartments: outer membrane, intermembrane space, inner membrane and matrix. Their main functions are energy metabolism composed of respiration and synthesis of ATP; metabolism of amino acids, lipids, and nucleotides; biosynthesis of iron-sulfur (Fe/S) clusters and cofactors; the import and processing of precursor proteins that are synthesized in the cytosol to express the mitochondrial genome; quality control and degradation processes, including mitophagy and apoptosis; signaling and redox processes; neuroinflammation, maintaining membrane architecture and dynamics; and mediating the tricarboxylic acid (TCA) cycle. cGAS and STING pathways. Created in BioRender. Ambrosius, F. (2025) https://biorender.com/4abae0m (accessed on 23 November 2025)
